Reactions with no subsystem in an organism that the file does not name
Subsystem of OptFlux repository model iBif452, a genome-scale metabolic model of an organism that the file does not name. It holds 2 reactions and 3 genes.

1. Na+/Propionate symporter (periplasm)
   Sodium_Na [extraorganism] + Propionate (n-C3:0)_C3H5O2 [extraorganism] => Sodium_Na [cytosol] + Propionate (n-C3:0)_C3H5O2 [cytosol]
   Genes: BIFADO_00177

2. sodium proton antiporter (H:NA is 2) (periplasm)
   2 H+ [extraorganism] + Sodium_Na [cytosol] => 2 H+ [cytosol] + Sodium_Na [extraorganism]
   Genes: BIFADO_00910 and BIFADO_00306

Genes: BIFADO_00177, BIFADO_00910, BIFADO_00306